Pathway: lipoprotein biosynthesis (signal peptide cleavage)
Organism: Anoxybacillus flavithermus (strain DSM 21510 / WK1)

Class: Protein modification

Member: Lipoprotein signal peptidase, gene lspA (Aflv_1810), UniProt B7GFB0, EC 3.4.23.36
  Release of signal peptides from bacterial membrane prolipoproteins. Hydrolyzes -Xaa-Yaa-Zaa-|-(S,diacylglyceryl)Cys-, in which Xaa is hydrophobic (preferably Leu), and Yaa (Ala or Ser) and Zaa (Gly or Ala) have small, neutral side chains.
  Location: Cell membrane; Multi-pass membrane protein
  Function: This protein specifically catalyzes the removal of signal peptides from prolipoproteins.
  Evidence for the pathway: by sequence model
